FECH (ferrochelatase)
Signalling relations curated in SPIKE. Organism: Homo sapiens.

- Upstream: HIF1A/ARNT regulates (effect not stated) FECH by transcription regulation [Liu 2004, PMID 15312748]